2-aminophenol 1,6-dioxygenase
Rhea reaction RHEA:26305

Enzyme classification: EC 1.13.11.74, 2-aminophenol 1,6-dioxygenase
Equation: 2-aminophenol + O2 = 2-aminomuconate 6-semialdehyde
Left side:
- 2-aminophenol: CHEBI:18112; formula C6H7NO, charge 0; SMILES Nc1ccccc1O
- O2 [dioxygen]: CHEBI:15379; formula O2, charge 0; SMILES O=O
Right side:
- 2-aminomuconate 6-semialdehyde [2-aminomuconic 6-semialdehyde zwitterion]: CHEBI:77634; formula C6H7NO3, charge 0; SMILES [NH3+]/C(=C/C=C\C=O)C(=O)[O-]
Reaction SMILES (left to right): NC1=C(O)C=CC=C1.O=O>>[H]C(=O)/C=C\C=C(\[NH3+])C(=O)[O-]
Status: approved, chemically balanced.
Cross-references: MetaCyc RXN-8818; KEGG R05405

Enzymes curated in Swiss-Prot (2 proteins, 2 organisms):
- Comamonas testosteroni (Pseudomonas testosteroni): cnbCb, 2-aminophenol 1,6-dioxygenase subunit beta (Q6J1Z6; experimental; PMID:15580337)
- Pseudomonas sp: amnB, 2-aminophenol 1,6-dioxygenase beta subunit (O33477; experimental; PMID:9169437)

Literature: PMID:23275161, PMID:23143244, PMID:9169437, PMID:15580337
